One subsystem of Staphylococcus aureus N315 (BioModels MODEL2007150001), a genome-scale metabolic model of Staphylococcus aureus: 2 reactions and 1 gene.
The model assigns no subsystems; reactions are grouped by the KEGG pathway of their KEGG reaction, so a group may be only a fragment of its pathway.

reaction | equation | compartment | EC | gene rule | PMID
2-(Acetamidomethylene)succinate amidohydrolase (deaminating, | 2-(Acetamidomethylene)succinate + 2 H2O ⇌ Acetate + Succinate semialdehyde + Ammonia + CO2 | cytosol | 3.5.1.29 | - | -
O-Phospho-4-hydroxy-L-threonine phospho-lyase (adding water) | O-Phospho-4-hydroxy-L-threonine + H2O ⇌ 4-Hydroxy-L-threonine + Orthophosphate | cytosol | 4.2.3.1 | SA1165 | -

Subsystem: Vitamin B6 metabolism